MNXR186876: 3-hydroxy-1,2-didehydro-2,3-dihydrotabersonine reductase

Reaction: (3R)-1,2-didehydro-3-hydroxy-16-methoxy-2,3-dihydrotabersonine (MNXM176648) + a reduced two electron carrier (MNXM36) = (3R)-3-hydroxy-16-methoxy-2,3-dihydrotabersonine (MNXM1988) + Acceptor (MNXM8975)
Not balanced or not checked.
Compounds:
- (3R)-1,2-didehydro-3-hydroxy-16-methoxy-2,3-dihydrotabersonine (MNXM176648; chebi:136640), C22H27N2O4, charge 1, SMILES CC[C@]12C=CC[NH+]3CC[C@]4(C(=NC5=C4C=CC(OC)=C5)[C@@](O)(C(=O)OC)C1)[C@@H]32
- a reduced two electron carrier (MNXM36; metacycM:Donor-H2), H4*, charge 0, SMILES [H][*]([H])([H])[H]
- (3R)-3-hydroxy-16-methoxy-2,3-dihydrotabersonine (MNXM1988; chebi:58485), C22H29N2O4, charge 1, SMILES CC[C@]12C=CC[NH+]3CC[C@@]4(C5=C(C=C(OC)C=C5)N[C@H]4[C@@](O)(C(=O)OC)C1)[C@@H]32
- Acceptor (MNXM8975; keggC:C00028)
EC numbers: 1.1.99.41 (3-hydroxy-1,2-didehydro-2,3-dihydrotabersonine reductase)

The same reaction in each source database:
- MetaCyc RXN-18618: (3R)-3-hydroxy-16-methoxy-2,3-dihydrotabersonine + an oxidized electron carrier <= (3R)-3-hydroxy-16-methoxy-1,2-didehydro-2,3-dihydrotabersonine + a reduced two electron carrier
- ModelSEED rxn46440: 16-Methoxy-2,3-dihydro-3-hydroxytabersonine + Acceptor = Donor-H2 + (3R)-3-hydroxy-16-methoxy-1,2-didehydro-2,3-dihydrotabersonine
